PGU1 (SGD:S000003914)
GO-CAM causal activity model. Organism: Saccharomyces cerevisiae S288C.

Annotated activities:
- PGU1 acts in pectin catabolic process [PMID 10028181]
- PGU1 has polygalacturonase activity [PMID 10650215]
Other statements:
- PGU1 (located in extracellular region) [PMID 10028181]